Muller2008 - Simplified MAPK activation Dynamics (Model B) (BioModels BIOMD0000000664)

Organism: Homo sapiens
Publication: PMID 18171696
Annotated as: GO:0043408

Muller2008 - Simplified MAPK activation Dynamics (Model B)
Simplified mathematical model (model B) for predicting MAPK signal expression.
This model is described in the article:
Network topology determines dynamics of the mammalian MAPK1,2 signaling network: bifan motif regulation of C-Raf and B-Raf isoforms by FGFR and MC1R.
Muller M, Obeyesekere M, Mills GB, Ram PT.
FASEB J. 2008 May; 22(5): 1393-1403
Abstract:
Activation of the fibroblast growth factor (FGFR) and melanocyte stimulating hormone (MC1R) receptors stimulates B-Raf and C-Raf isoforms that regulate the dynamics of MAPK1,2 signaling. Network topology motifs in mammalian cells include feed-forward and feedback loops and bifans where signals from two upstream molecules integrate to modulate the activity of two downstream molecules. We computationally modeled and experimentally tested signal processing in the FGFR/MC1R/B-Raf/C-Raf/MAPK1,2 network in human melanoma cells; identifying 7 regulatory loops and a bifan motif. Signaling from FGFR leads to sustained activation of MAPK1,2, whereas signaling from MC1R results in transient activation of MAPK1,2. The dynamics of MAPK activation depends critically on the expression level and connectivity to C-Raf, which is critical for a sustained MAPK1,2 response. A partially incoherent bifan motif with a feedback loop acts as a logic gate to integrate signals and regulate duration of activation of the MAPK signaling cascade. Further reducing a 106-node ordinary differential equations network encompassing the complete network to a 6-node network encompassing rate-limiting processes sustains the feedback loops and the bifan, providing sufficient information to predict biological responses.

Compartments: Compartment (size 1)

Species
- FGFR: initial 0; UniProt P11362 FGFR1
- MSH: initial 0; PR:000001239
- B-Raf: symbol B_Raf; initial 0; UniProt P15056 BRAF
- MAPK: initial 0; UniProt P28482 MAPK1
- C-Raf inactive: symbol C_Raf_inactive; initial 0; UniProt P04049 RAF1
- g2: symbol g2_0; initial 1; fixed; FMA:74643; NCIT:C41210
- C-Raf: symbol C_Raf; initial 0; UniProt P04049 RAF1
- g1: symbol g1_0; initial 0; fixed; UniProt P05230 FGF1; NCIT:C41210

Reactions
1. FGFR Stimulus: (nothing) => FGFR
   modifier: g1
   rate = Compartment * function_1_1(a1, b1, g1)
2. FGFR Degradation: FGFR => (nothing)
   rate = Compartment * d1 * FGFR
3. MSH Stimulus: (nothing) => MSH
   modifier: g2
   rate = Compartment * function_1_2(a2, b2, g2)
4. MSH Degradation: MSH => (nothing)
   rate = Compartment * d2 * MSH
5. C-Raf Activation 1: (nothing) => C-Raf
   modifiers: C-Raf inactive (lowers the rate), FGFR (raises the rate)
   rate = Compartment * function_2_1(C_Raf, C_Raf_inactive, E, FGFR, f13)
   Reactome R-HSA-5673000, Reactome R-HSA-442726
6. C_Raf Activation 2: (nothing) => C-Raf
   modifiers: C-Raf inactive (lowers the rate), MAPK (raises the rate)
   rate = Compartment * function_3_1(C_Raf, C_Raf_inactive, E, MAPK, f53)
   Reactome R-HSA-5673000, Reactome R-HSA-442726
7. C-Raf Degradation: C-Raf => (nothing)
   rate = Compartment * d3 * C_Raf
8. B-Raf Activation 1: (nothing) => B-Raf
   modifier: FGFR (raises the rate)
   rate = Compartment * function_4_1(FGFR, f14)
   Reactome R-HSA-5673000, Reactome R-HSA-442726
9. B-Raf Activation 2: (nothing) => B-Raf
   modifier: MSH (raises the rate)
   rate = Compartment * function_4_2(MSH, f24)
   Reactome R-HSA-5673000, Reactome R-HSA-442726
10. B-Raf Degradation: B-Raf => (nothing)
   rate = Compartment * d4 * B_Raf
11. MAPK Activation 1: (nothing) => MAPK
   modifier: C-Raf (raises the rate)
   rate = Compartment * function_4_3(C_Raf, f35)
   Reactome R-HSA-5674135, Reactome R-HSA-442737
12. MAPK Activation 2: (nothing) => MAPK
   modifier: B-Raf (raises the rate)
   rate = Compartment * function_4_4(B_Raf, f45)
   Reactome R-HSA-5674135, Reactome R-HSA-442737
13. MAPK Degradation: MAPK => (nothing)
   rate = Compartment * d5 * MAPK
14. C-Raf Inactivation: C-Raf => C-Raf inactive
   modifier: MSH (raises the rate)
   rate = Compartment * function_5_1(C_Raf, MSH, h36_y3)
15. Inactive C-Raf degradation: C-Raf inactive => (nothing)
   rate = Compartment * d6 * C_Raf_inactive

Rules and equations
- g1 = {0 if time >= 0 and time < 5; otherwise {1 if time >= 5 and time < 10; otherwise 0}}
- g1_0 = g1
- g2 = {1 if time >= 0 and time < 5; otherwise 0}
- g2_0 = g2

Functions
- function_1_1(a1, b1, g1) = a1 * g1 / (b1 + g1)
- function_1_2(a2, b2, g2) = a2 * g2 / (b2 + g2)
- function_2_1(C_Raf, C_Raf_inactive, E, FGFR, f13) = f13 * (E - C_Raf - C_Raf_inactive) * FGFR
- function_3_1(C_Raf, C_Raf_inactive, E, MAPK, f53) = f53 * (E - C_Raf - C_Raf_inactive) * MAPK
- function_4_1(FGFR, f14) = f14 * FGFR
- function_4_2(MSH, f24) = f24 * MSH
- function_4_3(C_Raf, f35) = f35 * C_Raf
- function_4_4(B_Raf, f45) = f45 * B_Raf
- function_5_1(C_Raf, MSH, h36_y3) = h36_y3 * MSH * C_Raf

Parameters
a1 = 10 0.06*mmol/(l*s); b1 = 10; d1 = 0.2 1/(59.9999*s); a2 = 10 0.06*mmol/(l*s); b2 = 10; d2 = 0.1 1/(59.9999*s); f53 = 1.5 0.06*ml/(mol*s); f13 = 0.6 0.06*ml/(mol*s); h36_y3 (h36) = 0.1 0.06*ml/(mol*s); d3 = 1 1/(59.9999*s); E = 10; f14 = 0.1 1/(59.9999*s)
f24 = 0.8 1/(59.9999*s); d4 = 1.1 1/(59.9999*s); f35 = 0.3 1/(59.9999*s); f45 = 0.1 1/(59.9999*s); d5 = 1 1/(59.9999*s); d6 = 0.001 1/(59.9999*s)